TOMM40P4 (Homo sapiens): relations recorded in Comparative Toxicogenomics Database

TOMM40P4 is affected by acrylamide [PMID 32763439].